Organism: Mycolicibacterium paratuberculosis (strain ATCC BAA-968 / K-10) (Mycobacterium paratuberculosis)

Member: Bifunctional protein GlmU, gene glmU (MAP_0984c), UniProt Q741V3, EC 2.7.7.23, 2.3.1.157
  alpha-D-glucosamine 1-phosphate + acetyl-CoA = N-acetyl-alpha-D-glucosamine 1-phosphate + CoA + H(+) [RHEA:13725]
  N-acetyl-alpha-D-glucosamine 1-phosphate + UTP + H(+) = UDP-N-acetyl-alpha-D-glucosamine + diphosphate [RHEA:13509]
  Cofactors: Mg(2+)
  Location: Cytoplasm
  Function: Catalyzes the last two sequential reactions in the de novo biosynthetic pathway for UDP-N-acetylglucosamine (UDP-GlcNAc). The C-terminal domain catalyzes the transfer of acetyl group from acetyl coenzyme A to glucosamine-1-phosphate (GlcN-1-P) to produce N-acetylglucosamine-1-phosphate (GlcNAc-1-P), which is converted into UDP-GlcNAc by the transfer of uridine 5-monophosphate (from uridine 5-triphosphate), a reaction catalyzed by the N-terminal domain.
  Evidence for the pathway: by sequence model

Pathway: LPS lipid A biosynthesis (bacterial outer membrane biogenesis) in Mycolicibacterium paratuberculosis (strain ATCC BAA-968 / K-10) (Mycobacterium paratuberculosis).
